Organism: Bos taurus
Source: PhosphoSitePlus regulatory sites

Modified sites with a known effect (1):
- Y129 phosphorylation: GMINKKCyEMASHLR | domain Profilin | function: molecular association, regulation | process: cell motility, induced | protein binding: ACTB (induced) | note: promotes actin filament polymerization in vitro | PMID 23000962

Protein: PFN1 (profilin 1)
Protein type: Actin-binding; Cytoskeletal; Motility/polarity/chemotaxis
UniProt: P02584
